A KEGG ortholog group

Functional classification:
  KEGG Orthology (KO) > Brite Hierarchies > Protein families: genetic information processing > Transcription factors
  Transcription factors > Prokaryotic type > Helix-turn-helix > PadR family

Name of this ortholog: PadR family transcriptional regulator
KEGG ortholog K10947

Genes in model organisms:
  Bacillus subtilis subsp. subtilis 168: yizB, ywzG

Cross-references:
  COG: COG1695

References:
  Huillet E et al. LadR, a new PadR-related transcriptional regulator from Listeria monocytogenes, negatively regulates the expression of the multidrug efflux pump MdrL. FEMS Microbiol Lett 254:87-94 (2006) doi:10.1111/j.1574-6968.2005.00014.x
